Organism: Staphylococcus aureus (strain Newman)

Sub-pathway: D-glyceraldehyde 3-phosphate and glycerone phosphate from D-tagatose 6-phosphate
Step 1 of 2: Tagatose-6-phosphate kinase, gene lacC (NWMN_2097), UniProt A6QJ37, EC 2.7.1.144
  D-tagatofuranose 6-phosphate + ATP = D-tagatofuranose 1,6-bisphosphate + ADP + H(+) [RHEA:12420]
  Evidence for the pathway: by sequence model
Step 2 of 2: Tagatose 1,6-diphosphate aldolase, gene lacD (NWMN_2096), UniProt A6QJ36, EC 4.1.2.40
  D-tagatofuranose 1,6-bisphosphate = D-glyceraldehyde 3-phosphate + dihydroxyacetone phosphate [RHEA:22948]
  Evidence for the pathway: by sequence model

Pathway: D-tagatose 6-phosphate degradation (carbohydrate metabolism) in Staphylococcus aureus (strain Newman).
